MNXR139861: reaction in the MetaNetX namespace

Reaction: 5-epi-valiolone (MNXM10304) = 2-Keto-5-epi-valiolone (MNXM164145)
Not balanced or not checked.
Compounds:
- 5-epi-valiolone (MNXM10304; chebi:84361), C7H12O6, charge 0, SMILES O=C1C[C@@](O)(CO)[C@@H](O)[C@H](O)[C@H]1O
- 2-Keto-5-epi-valiolone (MNXM164145; keggC:C17695), C7H10O6, charge 0, SMILES O=C1C[C@@](O)(CO)[C@@H](O)[C@H](O)C1=O

The same reaction in each source database:
- KEGG R11253: 5-epi-Valiolone <=> 2-Keto-5-epi-valiolone
